Cytochalasin B
Homo sapiens, Comparative Toxicogenomics Database, MeSH D003571

Cytochalasin B results in increased expression of protein:
- BAX, CDKN1A, CDKN1B, TP53 (PMID 27640744)

Cytochalasin B results in decreased expression of protein:
- BCL2, CCNB1, CDK1 (PMID 27640744)

Cytochalasin B results in increased cleavage of protein:
- CASP3, CASP9 (PMID 27640744)

Cytochalasin B affects the folding of protein:
- SLC2A1 (PMID 22363641)

Interactions in context:
- 1,2-bis(2-aminophenoxy)ethane N,N,N',N'-tetraacetic acid acetoxymethyl ester inhibits the reaction [Cytochalasin B results in increased expression of BAX protein] (PMID 27640744)
- 1,2-bis(2-aminophenoxy)ethane N,N,N',N'-tetraacetic acid acetoxymethyl ester inhibits the reaction [Cytochalasin B results in decreased expression of BCL2 protein] (PMID 27640744)
- [Cytochalasin B co-treated with C5 protein] results in increased phosphorylation of and results in increased activity of MAPK1 protein (PMID 18776917)
- [Cytochalasin B co-treated with C5 protein] results in increased phosphorylation of and results in increased activity of MAPK3 protein (PMID 18776917)
- [Cytochalasin B co-treated with C5 protein] results in increased secretion of EPO protein (PMID 18776917)
- Dexamethasone analog inhibits the reaction [[Cytochalasin B co-treated with C5 protein] results in increased secretion of EPO protein] (PMID 18776917)
- Resveratrol analog inhibits the reaction [[Cytochalasin B co-treated with C5 protein] results in increased phosphorylation of and results in increased activity of MAPK1 protein] (PMID 18776917)
- Resveratrol analog inhibits the reaction [[Cytochalasin B co-treated with C5 protein] results in increased phosphorylation of and results in increased activity of MAPK3 protein] (PMID 18776917)
- Resveratrol analog inhibits the reaction [[Cytochalasin B co-treated with C5 protein] results in increased secretion of EPO protein] (PMID 18776917)
- Cytochalasin B inhibits the reaction [Dehydroascorbic Acid results in increased expression of CAT protein] (PMID 20166893)
- Cytochalasin B inhibits the reaction [kaempferol results in increased secretion of CSF2 protein] (PMID 18346843)
- Cytochalasin B inhibits the reaction [Quercetin results in increased secretion of CSF2 protein] (PMID 18346843)
- Cytochalasin B inhibits the reaction [Asbestos, Crocidolite results in decreased phosphorylation of EGFR protein] (PMID 15626777)
- [Cytochalasin B co-treated with N-Formylmethionine Leucyl-Phenylalanine] results in increased secretion of ELANE protein (PMID 19686721)
- pirinixic acid analog inhibits the reaction [[Cytochalasin B co-treated with N-Formylmethionine Leucyl-Phenylalanine] results in increased secretion of ELANE protein] (PMID 19686721)
- [Cytochalasin B co-treated with IL5 protein] results in increased secretion of EPO protein (PMID 18776917)
- Resveratrol analog inhibits the reaction [[Cytochalasin B co-treated with IL5 protein] results in increased secretion of EPO protein] (PMID 18776917)
- Cytochalasin B inhibits the reaction [[Alum Compounds co-treated with K-12 lipopolysaccharide] results in increased secretion of IL1B protein modified form] (PMID 17404311)
- Cytochalasin B inhibits the reaction [Asbestos, Crocidolite promotes the reaction [IL1B protein results in increased abundance of Nitric Oxide]] (PMID 9698594)
- Cytochalasin B inhibits the reaction [Asbestos, Serpentine promotes the reaction [IL1B protein results in increased abundance of Nitric Oxide]] (PMID 9698594)
- Cytochalasin B binds to and results in decreased activity of SLC2A1 protein (PMID 27078104)
- Cytochalasin B inhibits the reaction [SLC2A1 protein results in increased transport of Glucose] (PMID 8457197)
- Cytochalasin B inhibits the reaction [SLC2A2 protein results in increased transport of Deoxyglucose] (PMID 8457197)
- Cytochalasin B inhibits the reaction [SLC2A3 protein results in increased transport of Deoxyglucose] (PMID 8457197)
- Cytochalasin B inhibits the reaction [Dehydroascorbic Acid results in increased expression of SOD2 protein] (PMID 20166893)

Effects on cell and tissue processes:
- 1,2-bis(2-aminophenoxy)ethane N,N,N',N'-tetraacetic acid acetoxymethyl ester inhibits the reaction [Cytochalasin B results in increased apoptotic process], in Breast, Cell Line, Tumor (PMID 27640744)
- Acetylcysteine inhibits the reaction [Cytochalasin B results in increased apoptotic process], in Breast, Cell Line, Tumor (PMID 27640744)
- Cytochalasin B inhibits the reaction [Adenosine results in increased apoptotic process], in HL-60 Cells (PMID 8020596)
- Cytochalasin B results in increased apoptotic process, in Breast, Cell Line, Tumor (PMID 27640744)
- 1,2-bis(2-aminophenoxy)ethane N,N,N',N'-tetraacetic acid acetoxymethyl ester inhibits the reaction [Cytochalasin B results in increased cell death], in Breast, Cell Line, Tumor (PMID 27640744)
- Acetylcysteine inhibits the reaction [Cytochalasin B results in increased cell death], in Breast, Cell Line, Tumor (PMID 27640744)
- Cytochalasin B results in increased cell death, in Breast, Cell Line, Tumor (PMID 27640744)
- Cytochalasin B results in decreased cell population proliferation, in Breast, Cell Line, Tumor (PMID 27640744)
- 1-(2-(3-(4-methoxyphenyl)propoxy)-4-methoxyphenylethyl)-1H-imidazole inhibits the reaction [Cytochalasin B affects cellular calcium ion homeostasis], in Breast, Cell Line, Tumor (PMID 27640744)
- 1,2-bis(2-aminophenoxy)ethane N,N,N',N'-tetraacetic acid acetoxymethyl ester inhibits the reaction [Cytochalasin B affects cellular calcium ion homeostasis], in Breast, Cell Line, Tumor (PMID 27640744)
- 2-aminoethyl diphenylborinate inhibits the reaction [Cytochalasin B affects cellular calcium ion homeostasis], in Breast, Cell Line, Tumor (PMID 27640744)
- Cytochalasin B affects cellular calcium ion homeostasis, in Breast, Cell Line, Tumor (PMID 27640744)
- Cytochalasin B affects the reaction [Thapsigargin affects cellular calcium ion homeostasis], in Breast, Cell Line, Tumor (PMID 27640744)
- Cytochalasin B results in decreased glutathione biosynthetic process, in Breast, Cell Line, Tumor (PMID 27640744)
- Cytochalasin B results in increased hydrogen peroxide biosynthetic process, in Breast, Cell Line, Tumor (PMID 27640744)
- Cytochalasin B results in increased negative regulation of mitotic cell cycle, in Breast, Cell Line, Tumor (PMID 27640744)
- Cytochalasin B results in increased negative regulation of mitotic cytokinesis, in HeLa Cells (PMID 35568294)
- Cytochalasin B results in increased negative regulation of mitotic cytokinesis, in Skin, Melanocytes, Cell Line, Tumor (PMID 35568294)
- Cytochalasin B results in increased negative regulation of mitotic cytokinesis, in A549 Cells (PMID 35568294)
- Cytochalasin B results in increased negative regulation of mitotic cytokinesis, in Hepatocytes, Cell Line, Tumor (PMID 35568294)
- Cytochalasin B results in increased negative regulation of mitotic cytokinesis, in Colon, Epithelial Cells, Cell Line (PMID 35568294)
- Cytochalasin B results in increased negative regulation of mitotic cytokinesis, in Human Umbilical Vein Endothelial Cells (PMID 35568294)
- Cytochalasin B inhibits the reaction [Asbestos, Crocidolite promotes the reaction [[IL1B protein affects nitric oxide metabolic process] which results in increased abundance of Nitric Oxide]], in Pleura, Epithelium, Cells, Cultured (PMID 9698594)
- Cytochalasin B inhibits the reaction [Asbestos, Serpentine promotes the reaction [[IL1B protein affects nitric oxide metabolic process] which results in increased abundance of Nitric Oxide]], in Pleura, Epithelium, Cells, Cultured (PMID 9698594)
- Cytochalasin B results in decreased positive regulation of actin filament polymerization, in Lung, Cell Line, Tumor (PMID 28499611)
- [Cytochalasin B co-treated with Phlorhizin] results in decreased positive regulation of glucose import, in MCF-7 Cells (PMID 25719685)
- [[Cytochalasin B co-treated with Phlorhizin] results in decreased positive regulation of glucose import] which results in decreased uptake of Deoxyglucose, in MCF-7 Cells (PMID 25719685)
- Cytochalasin B results in decreased positive regulation of glucose import, in Mammary Glands, Human, Cell Line, Tumor (PMID 23664836)
- [Cytochalasin B results in decreased positive regulation of glucose import] which results in decreased uptake of Deoxyglucose, in Mammary Glands, Human, Cell Line, Tumor (PMID 23664836)
- Cytochalasin B inhibits the reaction [[TNFRSF8 protein results in increased protein transmembrane import into intracellular organelle] which binds to and results in increased import of TNFSF8 protein], in Blood, Cell Line, Tumor (PMID 29431186)
- Cytochalasin B inhibits the reaction [Asbestos, Crocidolite promotes the reaction [[IL1B protein affects reactive nitrogen species metabolic process] which results in increased abundance of Nitric Oxide]], in Pleura, Epithelium, Cells, Cultured (PMID 9698594)
- Cytochalasin B inhibits the reaction [Asbestos, Serpentine promotes the reaction [[IL1B protein affects reactive nitrogen species metabolic process] which results in increased abundance of Nitric Oxide]], in Pleura, Epithelium, Cells, Cultured (PMID 9698594)
- Cytochalasin B inhibits the reaction [anthophyllite results in increased reactive oxygen species biosynthetic process], in Leukocytes (PMID 11896666)
- 1,2-bis(2-aminophenoxy)ethane N,N,N',N'-tetraacetic acid acetoxymethyl ester inhibits the reaction [Cytochalasin B affects regulation of mitochondrial membrane potential], in Breast, Cell Line, Tumor (PMID 27640744)
- Cytochalasin B affects regulation of mitochondrial membrane potential, in Breast, Cell Line, Tumor (PMID 27640744)
